A glycan

Properties:
  Mass: 1379.2 (PP-Dol)
  Composition: (GlcNAc)2 (Man)6 (PP-Dol)1

This glycan is (GlcNAc)2 (Man)6 (PP-Dol)1.
KEGG glycan G12066

Cross-references:
  CCSD
  GlyTouCan: G80966KZ
  JCGGDB: JCGG-STR014537
